MNXR100503: H4 phosphoethanolaminyl transferase, endoplasmic reticulum

Reaction: phosphatidylethanolamine (MNXM115) + Trimannosyl-glucosaminyl-acylphosphatidylinositol (H4) (MNXM7842) = (dimannosyl),(phosphoethanolaminyl)-mannosyl-glucosylaminyl-acylphosphatidylinositol (H6) (MNXM5383) + Diacylglycerol (homo sapiens) (MNXM738565)
Not balanced or not checked.
Compounds:
- phosphatidylethanolamine (MNXM115; chebi:16038), C7H12NO8P*2, charge 0, SMILES [*]C(=O)OCC(COP(=O)(O)OCCN)OC([*])=O
- Trimannosyl-glucosaminyl-acylphosphatidylinositol (H4) (MNXM7842; biggM:m3gacpail_hs)
- (dimannosyl),(phosphoethanolaminyl)-mannosyl-glucosylaminyl-acylphosphatidylinositol (H6) (MNXM5383; biggM:m2emgacpail_hs)
- Diacylglycerol (homo sapiens) (MNXM738565; biggM:dag_hs), C47H68O5, charge 0, SMILES CCC=CC/C=C\C/C=C\C/C=C\C/C=C\CC=CCCC(=O)OC[C@H](CO)OC(=O)CC/C=C\C/C=C\C/C=C\C/C=C\C/C=C\C/C=C\CC

The same reaction in each source database:
- BiGG H4ETer (H4 phosphoethanolaminyl transferase, endoplasmic reticulum): Diacylglycerol (homo sapiens) + (dimannosyl),(phosphoethanolaminyl)-mannosyl-glucosylaminyl-acylphosphatidylinositol (H6) = Trimannosyl-glucosaminyl-acylphosphatidylinositol (H4) + Phosphatidylethanolamine (homo sapiens)
